Candidate Homo sapiens genes, from OCR of the figure and alias matching: PTEN, PDK2, MDM2, MTOR, BAD

Caption: Scheme of survival signaling cascade by receptor tyrosine kinases via PI3K/AKT mediated survival. The binding of a ligand (Growth Factor) to its receptor triggers intrinsic tyrosine kinase phosphorylation, subsequently activating IRS and PI3K. Activated PI3K generates phosphatidylinositol-3,4,5-triphosphate, which recruits phosphatidylinositol-dependent kinase (PDK) and AKT serine/threonine kinase at the plasma membrane, resulting in phosphorylation of AKT. After phosphorylation, activated AKT inactivates other apoptogenic factors, Bad (a pro-apoptotic protein, which in its non-phosphorylated state, promotes apoptosis) and caspase 9. AKT also activates mTOR by phosphorylation. The transcription factor NF-κB can lead to transactivation of a wide range of antiapoptotic NF-κB target genes (e.g., Bcl-XL and Bcl-2). AKT also phosphorylates MDM2 (murine double minute protein), which in turn inhibits p53 action. On the other hand, cell survival and proliferative signals are mediated by the Ras/Raf pathway (). Receptor tyrosine kinase phosphorylation also activates the GRB/SOS2 (Growth factor receptor-bound protein 2/Son of Sevenless, adaptor proteins), which in turn activates Ras (Rous sarcoma protein). Then, Ras activates Raf-1(Receptor activated factor-1) kinase, which subsequently activates the MEK and ERK, thereby regulating the survival, proliferation, migration and invasion of cancer.
Paper: Cell Survival and Apoptosis Signaling as Therapeutic Target for Cancer: Marine Bioactive Compounds. Senthilkumar Kalimuthu, et al. Int J Mol Sci. 2013 Feb;14(2):2334-2354. PMC3587990, Figure 2
Pathway figure: Scheme of survival signaling cascade by receptor tyrosine kinases via PI3K/AKT mediated survival
